Vmn1r67 (MGI:MGI:2159632)
GO-CAM causal activity model. Organism: Mus musculus.

Annotated activities:
- Vmn1r67 acts causally upstream of or within response to pheromone [sequence similarity: PMID 11802169]
- Vmn1r67 has pheromone binding [sequence similarity: PMID 11802169]
- Vmn1r67 has pheromone receptor activity [sequence similarity: PMID 11802169]
Other statements:
- Vmn1r67 (located in plasma membrane) [sequence similarity: PMID 11802169]